Mir495 (MGI:MGI:3629903)
GO-CAM causal activity model. Organism: Mus musculus.

Annotated activities:
- Mir495 acts causally upstream of or within miRNA-mediated post-transcriptional gene silencing (input Klhl5) [direct assay: PMID 21415270]
- Mir495 acts causally upstream of or within cellular response to mechanical stimulus [direct assay: PMID 25959411]
- Mir495 acts causally upstream of or within cellular response to phenylalanine [expression pattern: PMID 26822703]